Organism: Bacillus subtilis subsp. subtilis str. 168
Source: Abasy Atlas
Method: natural decomposition of the regulatory network into locally independent modules

Genes:
- copA: copper-exporting P-type ATPase A
- copZ: copper chaperone CopZ
- csoR: copper-sensing transcriptional repressor CsoR
- yosX: hypothetical protein
- yotB: hypothetical protein
- yotC: hypothetical protein
- yotD: hypothetical protein
- yotE: hypothetical protein
- yotF: hypothetical protein
- yotG: hypothetical protein
- yotH: membrane protein
- yotI: hypothetical protein
- yotJ: hypothetical protein
- yotK: hypothetical protein
- yotM: hypothetical protein
- yotN: hypothetical protein

Regulatory module: Module M11: copper ion transport
Enriched processes: copper ion transport (GO:0006825, q = 2.4e-04)
